Pathway: N-acetylneuraminate degradation
Organism: Salmonella agona (strain SL483)

Class: Amino-sugar metabolism

Sub-pathway: D-fructose 6-phosphate from N-acetylneuraminate
Step 1 of 5: N-acetylneuraminate lyase, gene nanA (SeAg_B3530), UniProt B5F7J9, EC 4.1.3.3
  aceneuramate = aldehydo-N-acetyl-D-mannosamine + pyruvate [RHEA:23296]
  Location: Cytoplasm
  Function: Catalyzes the reversible aldol cleavage of N-acetylneuraminic acid (sialic acid; Neu5Ac) to form pyruvate and N-acetylmannosamine (ManNAc) via a Schiff base intermediate.
  Evidence for the pathway: by sequence model
Step 2 of 5: N-acetylmannosamine kinase, gene nanK (SeAg_B3527), UniProt B5F7J6, EC 2.7.1.60
  an N-acyl-D-mannosamine + ATP = an N-acyl-D-mannosamine 6-phosphate + ADP + H(+) [RHEA:23832]
  Function: Catalyzes the phosphorylation of N-acetylmannosamine (ManNAc) to ManNAc-6-P.
  Evidence for the pathway: by sequence model
Step 3 of 5: N-acetylmannosamine-6-phosphate 2-epimerase, gene nanE (SeAg_B3528), UniProt B5F7J7, EC 5.1.3.9
  an N-acyl-D-mannosamine 6-phosphate => an N-acyl-D-glucosamine 6-phosphate [RHEA:23932]
  aldehydo-N-acetyl-D-mannosamine 6-phosphate => N-acetyl-D-glucosamine 6-phosphate [RHEA:25257]
  Function: Epimerase involved in the degradation of sialic acid. Converts N-acetylmannosamine-6-phosphate (ManNAc-6-P) to N-acetylglucosamine-6-phosphate (GlcNAc-6-P).
  Evidence for the pathway: by sequence model
Step 5 of 5: Glucosamine-6-phosphate deaminase, gene nagB (SeAg_B0731), UniProt B5EZC1, EC 3.5.99.6
  alpha-D-glucosamine 6-phosphate + H2O = beta-D-fructose 6-phosphate + NH4(+) [RHEA:12172]
  Regulation: Allosterically activated by N-acetylglucosamine 6-phosphate (GlcNAc6P).
  Function: Catalyzes the reversible isomerization-deamination of glucosamine 6-phosphate (GlcN6P) to form fructose 6-phosphate (Fru6P) and ammonium ion.
  Evidence for the pathway: by sequence model
